Reactions with no subsystem in Shigella flexneri 2002017
Subsystem of iSFxv_1172, a genome-scale metabolic model of Shigella flexneri 2002017. It holds 10 reactions and 10 genes.

1. Choline dehydrogenase (CHOLD), EC 1.1.1.1
   Choline + NAD+ -> Betaine aldehyde + H+ + NADH  (cytosol)
   Genes: adhE [SFxv_1413] or adhB
   Rhea 33054, 33052; KEGG R08557; MetaNetX MNXR96697

2. L-sorbosone dehydrogenase (SBDH)
   NADP+ + D-Sorbitol 6-phosphate -> H+ + NADPH + Sorbose 1-phosphate  (cytosol)
   Genes: SFxv_4458
   MetaNetX MNXR104278

3. Glucosyltransferase III (LPS core synthesis) (GLCTR3)
   Glucosyl-galactosyl-glucosyl-inner core oligosaccharide lipid A + UDPglucose -> Glucosyl-glucosyl-galactosyl-glucosyl-inner core oligosaccharide lipid A + H+ + UDP  (cytosol)
   Genes: SFxv_3993
   MetaNetX MNXR143139

4. URFGTT, EC 2.1.1.163, 2.1.1.201
   2-Octaprenyl-6-methoxy-1,4-benzoquinone + S-Adenosyl-L-methionine -> 2-Octaprenyl-3-methyl-6-methoxy-1,4-benzoquinone + S-Adenosyl-L-homocysteine + H+  (cytosol)
   Genes: ubiE [SFxv_4263]
   Rhea 26464, 26463; KEGG R04990; MetaNetX MNXR105158

5. Raffinose hydrolyzing enzyme (RAFH), EC 3.2.1.26
   H2O + Raffinose C18H32O16 -> D-Fructose + Melibiose  (cytosol)
   Genes: SFxv_2675
   MetaNetX MNXR143330

6. S-adenosylmethione:2-demethylmenaquinone methyltransferase (AMMQT8_2)
   2-Demethylmenaquinone 8 + S-Adenosyl-L-methionine -> S-Adenosyl-L-homocysteine + H+ + Menaquinone 8  (cytosol)
   Genes: ubiE [SFxv_4263]
   MetaNetX MNXR95823

7. Phenylpyruvate:oxygen oxidoreductase (hydroxylating,decarboxylating) (PPOR), EC 1.13.11.27
   O2 + Phenylpyruvate -> 2-Hydroxyphenylacetate + CO2  (cytosol)
   Genes: SFxv_4672
   Rhea 31107, 31109; KEGG R01372; MetaNetX MNXR126511

8. Beta-fructofuranosidase (FFSD), EC 3.2.1.26
   H2O + Sucrose 6-phosphate -> D-Fructose + D-Glucose 6-phosphate  (cytosol)
   Genes: SFxv_2675
   KEGG R03921; MetaNetX MNXR99590

9. Na+/malate symporter (MALt5)
   L-Malate [extracellular space] + Sodium [extracellular space] -> L-Malate [periplasm] + Sodium [periplasm]
   Genes: SFxv_0967
   MetaNetX MNXR101368

10. 2,3-dehydroadipyl-CoA hydratase (DHACOAH), EC 4.2.1.17
   2,3-dehydroadipyl-CoA + H2O -> (3S)-3-Hydroxyadipyl-CoA  (cytosol)
   Genes: fadB [SFxv_4275] or fadJ [SFxv_2664]
   Rhea 34864, 34866; MetaNetX MNXR97357